Relations of Homo sapiens MIR4500HG in Comparative Toxicogenomics Database, through Pathway Commons

MIR4500HG is affected by S-(1,2-dichlorovinyl)-L-cysteine [PMID 35811015]; aflatoxin B1 [PMID 30157460]; butanal [PMID 26079696]; lipopolysaccharide [PMID 35811015].